Type: protein
Organism: Homo sapiens

Curated causal relations that act on it:
1. GSK3A (Glycogen synthase kinase-3 alpha) destabilizes [this protein] by phosphorylation at Ser37 (REPSTPPsPISSSSS).
  Evidence (PMID 27273097; Homo sapiens, HT-29 cell): Through bioinformatics and cell-based experiments, we identified the AKT-repressed signal as glycogen synthase kinase 3 (GSK3)-catalyzed phosphorylation of Ser(37) on the long form of the transcription factor [this protein]. Phosphorylation of [this protein] on Ser(37) promoted its degradation, thereby preventing [this protein] from repressing transcripts that are induced by TNF and attenuated by insulin
2. GSK3B (Glycogen synthase kinase-3 beta) destabilizes [this protein] by phosphorylation at Ser37 (REPSTPPsPISSSSS).
  Evidence (PMID 27273097; Homo sapiens, HT-29 cell): We identified the AKT-repressed signal as glycogen synthase kinase 3 (GSK3)-catalyzed phosphorylation of Ser(37) on the long form of the transcription factor [this protein]. Phosphorylation of [this protein] on Ser(37) promoted its degradation, thereby preventing [this protein] from repressing transcripts that are induced by TNF and attenuated by insulin.
3. NANOG (Homeobox protein NANOG) represses the expression of [this protein] by transcriptional regulation (indirect).
  Evidence (PMID 22795133; Homo sapiens, mesenchymal stem cell): Knockdown of Oct4 or Nanog induced an increase in the expression of Pax6, Gata4, [this protein], Sox17, and FoxA2 in E, H, and p21KD MSCs ( Figure 3F and Figure S2D)
  Evidence (PMID 15983365; Homo sapiens, embryonic stem cell, embryonic carcinoma cell): Transfection of NANOG-specific small interfering RNAs reduced levels of NANOG transcript and protein and induced activation of the extraembryonic endoderm-associated genes GATA4, [this protein], LAMININ B1, and AFP as well as upregulation of trophectoderm-associated genes CDX2, GATA2, hCG-alpha, and hCG-beta.
4. POU5F1 (POU domain, class 5, transcription factor 1) represses the expression of [this protein] by transcriptional regulation (indirect).
  Evidence (PMID 22795133; Homo sapiens): Knockdown of Oct4 or Nanog induced an increase in the expression of Pax6, Gata4, [this protein], Sox17, and FoxA2 in E, H, and p21KD MSCs ( Figure 3F and Figure S2D)

Regulated entity: GATA6
Identifier: Q92908
Protein name: Transcription factor GATA-6